Metabolic profile of astrocytes []
Energy Metabolism of the Brain, Including the Cooperation between Astrocytes and Neurons, Especially in the Context of Glycogen Metabolism. Anna Falkowska, et al. Int J Mol Sci. 2015 Nov;16(11):25959-25981. PMC4661798, F3

Metabolic profile of astrocytes []. Glucose is transported to astrocytes through GLUT1 transporter and then metabolized to lactate. Lactate is transported outside astrocytes and taken up by neurons by monocarboxylate transporters (MCTs). Intracellular lactate in neurons is oxidized to pyruvate and metabolized along the oxygen pathway. GLUT1: glucose transporter-1; MCT: monocarboxylate transporter; TCA: Krebs cycle; Pyr: pyruvate; Lac: lactate.
